Epithelial Mesenchymal Transition leads to Airway remodeling
Key event relationship 3204, AOP-Wiki
Upstream event: Epithelial Mesenchymal Transition
Downstream event: Airway remodeling

Part of:
- Adverse outcome pathway of PM-induced respiratory toxicity (AOP 452)